OptFlux repository model iOD907: Carbon fixation pathways in prokaryotes and Citrate cycle (TCA cycle) and Glyoxylate and dicarboxylate metabolism
Organism: Kluyveromyces lactis NRRL Y-1140
2 reactions and 2 genes.

1. R01325 C4 (Citrate<=>cis-Aconitate+H2O), EC 4.2.1.3
   C00158 Citrate ⇌ C00001 H2O + C00417 cis-Aconitate  (mitochondrial)
   Genes: ACO2_KLULA_KLLA0C03432g or ACO1_KLULA_KLLA0C17314g
   KEGG R01325

2. R01900 C4 (Isocitrate<=>cis-Aconitate+H2O), EC 4.2.1.3
   C00311 Isocitrate ⇌ C00001 H2O + C00417 cis-Aconitate  (mitochondrial)
   Genes: ACO2_KLULA_KLLA0C03432g or ACO1_KLULA_KLLA0C17314g
   KEGG R01900